Take a Walk to the Wild Side of Caenorhabditis elegans-Pathogen Interactions
Take a Walk to the Wild Side of Caenorhabditis elegans-Pathogen Interactions. Leah J. Radeke, et al. Microbiol Mol Biol Rev. 2021 Jun;85(2):e00146-20. PMC8139523, F2

Overview of innate immune and defense pathways: the TGF-β pathway, DAF-2/16 insulin-like pathway, p38 MAPK pathway, and unfolded protein response (UPR) pathway. Purple indicates ligands, blue indicates receptors, gray indicates downstream signaling components, and gold indicates transcription factors. Boxes below pathways identify selected major downstream effectors (, , , , , , , , , , ). DAG, diacylglycerol; TF, transcription factor.

Possible Homo sapiens genes, matched automatically to the figure's text: TF, PDK1, AKT2, AKT1, SGK1
